Pathway figure: Metabolic abnormalities induced by hyperglycemia
Paper: Oxidative stress and diabetic retinopathy: Molecular mechanisms, pathogenetic role and therapeutic implications. Qingzheng Kang, et al. Redox Biol. 2020 Oct;37:101799. PMC7767789, F3
Possible Homo sapiens genes, matched automatically to the figure's text: AR, GAPDH, IGF1

Caption: The metabolic abnormalities induced by hyperglycemia. The major pathways include the polyol pathway, the hexosamine biosynthesis pathway, the formation of advanced glycation end products (AGEs), and protein kinase C (PKC) activation, which contribute to ROS generation and aggravate oxidative stress to promote the pathogenies of retinopathy.
